SHC1/3 (Src homology 2 domain containing 1 and 3)
Signalling relations curated in SPIKE. Organism: Homo sapiens.
Adapter proteins in signal transduction pathways

Family with members: SHC1, SHC3